Mir374c (MGI:MGI:4834330)
Organism: Mus musculus
Type: Gene Ontology causal activity model

Other statements:
- Mir374c (part of RISC complex) [direct assay: PMID 23185045]